REV3L (REV3-like, catalytic subunit of DNA polymerase zeta (yeast))
Signalling relations curated in SPIKE. Organism: Homo sapiens.

- Member of: POLZ (complex)
- Upstream: TP53 activates (+) REV3L by transcription regulation [Krieg 2006, PMID 16980608]
- Upstream: PCNA activates (+) REV3L by physical interaction [Soria 2009, PMID 19806028]
- Upstream: REV1 activates (+) the regulation of TLS by REV3L by mrna stability, acting on REV3L [Sz?ts 2008, PMID 18953031]
- Downstream: REV3L activates (+) TLS [Sz?ts 2008, PMID 18953031]
- Interacts with: MAD2L2 (IP) [PMID 10660610]